4-Hydroxy-2-oxohexanoic acid
KEGG compound C06762
Also called: 4-Hydroxy-2-oxohexanoate

[Properties]
- Formula: C6H10O4
- Exact mass: 146.0579
- Mol weight: 146.14

[Reactions]
- (4E)-2-Oxohexenoic acid + H2O <=> 4-Hydroxy-2-oxohexanoic acid (R05297, EC 4.2.1.80)
- Propanal + Pyruvate <=> 4-Hydroxy-2-oxohexanoic acid (R05298, EC 4.1.3.43)
- 2-Hydroxy-cis-hex-2,4-dienoate + H2O <=> 4-Hydroxy-2-oxohexanoic acid (R05864, EC 4.2.1.132)
- 4-Hydroxy-2-oxohexanoic acid <=> (2Z,4Z)-2-Hydroxyhexa-2,4-dienoate + H2O (R09960, EC 4.2.1.132)

[Pathways]
- Xylene degradation (map00622)
- Steroid degradation (map00984)
- Metabolic pathways (map01100)
- Microbial metabolism in diverse environments (map01120)
- Degradation of aromatic compounds (map01220)

[Modules]
- Catechol meta-cleavage, catechol => acetyl-CoA / 4-methylcatechol => propanoyl-CoA (M00569)

[Classification]
- Lipids > FA  Fatty acyls > FA01 Fatty Acids and Conjugates > FA0105 Hydroxy fatty acids

[Cross-references]
- PubChem: 8982
- ChEBI: 27530 53800
- LIPIDMAPS: LMFA01050343
- J-GLOBAL: J1.592.318K
